# Transferred to 7.1.1.5
EC 1.10.3.12
Class: Oxidoreductases > Acting on diphenols and related substances as donors > With oxygen as acceptor

[Comment]
* Transferred entry: menaquinol oxidase (H+-transporting). Now EC 7.1.1.5, menaquinol oxidase (H+-transporting)

[History]
* EC 1.10.3.12 created 2011, deleted 2018
